Pathway figure: Construction of a synthetic metabolic pathway for biosynthesis of the non-natural methionine precursor 2,4-dihydroxybutyric acid
Paper: Construction of a synthetic metabolic pathway for biosynthesis of the non-natural methionine precursor 2,4-dihydroxybutyric acid. Thomas Walther, et al. Nat Commun. 2017;8:15828. PMC5481828, F1

Caption: . The synthetic 2,4-dihydroxybutyrate (DHB) pathway is inspired by the natural homoserine pathway.
